Transport systems of one family in the Transporter Classification Database ().

Myomaker (Tmem8c) of 221 aas and 7 TMSs and Myomerger/Mymx/Minion of 84 aas and at least 1 N-terminal TMS, although there may be as many as 3 TMSs. These two proteins were thought to be myoblast-specific proteins that mediate myoblast fusion, essential for the formation of multi-nucleated muscle fibers. They actively participate in the membrane fusion reaction (Schejter 2016). Fusion is dependent on the fusogenic peptide, myomixer (Bi et al. 2017). Myomaker is also required for stem cell fusion in skeletal muscle (Goh and Millay 2017). While Myomaker initiates the fusion process by creating the hemifusion intermediate, Myomerger (Myomixer) is the fusogenic peptide that completes the fusion of the two membranes by formation of a continuous bilayer (Leikina et al. 2018). Reviewed by Hernández and Podbilewicz 2017.
  Example: Myomaker/Myomerger of Homo sapiens
  Substrates: molecule
  Proteins: MYMK (A6NI61) - Protein myomaker - Homo sapiens (Human); NP_001302423.1 - protein myomixer precursor - Homo sapiens - 1 TMS

Myomaker homologue of 993 aas
  Example: Myomaker homologue of Drosophila melanogaster (Fruit fly)
  Substrates: molecule
  Protein: CG13654 (Q9VBW1) - Uncharacterized protein, isoform A - Drosophila melanogaster (Fruit fly) - 7 TMS

Myomaker; Tmem8c of 220 aas and 7 TMSs (Jia et al. 2016).
  Example: Tmem8c of Gallus gallus (Chicken)
  Substrates: molecule
  Protein: E1BWD8 - Transmembrane protein 8C - Gallus gallus (Chicken) - 5 TMS

Myomaker (Tmem8c) of 220 aas and 7 TMSs. Essential for myocyte fusion in zebrafish (Landemaine et al. 2014). Myomaker is necessary for fast twitch myocyte fusion in zebrafish embryos (Zhang and Roy 2017).
  Example: Myomaker of Danio rerio (Zebrafish) (Brachydanio rerio)
  Substrates: molecule
  Protein: mymk (Q6IQ69) - Protein myomaker - Danio rerio (Zebrafish) (Brachydanio rerio) - 5 TMS - Cell membrane / Multi-pass membrane protein

Tmem8b of 605 aas and 8 TMSs.
  Example: Tmem8b of Daphnia pulex (Water flea)
  Substrates: molecule
  Protein: E9FUH7 - Putative uncharacterized protein - Daphnia pulex (Water flea) - 8 TMS

Tmem8a of 771 aas and 7 or more TMSs
  Example: Tmem8a of Homo sapiens
  Substrates: molecule
  Protein: PGAP6 (Q9HCN3) - Post-GPI attachment to proteins factor 6 - Homo sapiens (Human) - 6 TMS - Membrane / Multi-pass membrane protein

Tmem8b of 472 aas and 7 TMSs. May function as a regulator of the EGFR pathway. Probable tumor suppressor which may function in cell growth, proliferation and adhesion (Peng et al. 2006).
  Example: Tmem8b of Homo sapiens
  Substrates: molecule
  Protein: TMEM8B (A6NDV4) - Transmembrane protein 8B - Homo sapiens (Human) - 7 TMS - Cell membrane / Multi-pass membrane protein

Name of this entry: The Myoblast Fusion Complex (MFC) Family (TC 1.N.2).